MNXR202315: reaction in the MetaNetX namespace

Reaction: (9Z,12Z,15Z)-octadecatrienoate + O2 = (8R)-hydroperoxy-(9Z,12Z,15Z)-octadecatrienoate
Mass and charge balanced.
Compounds:
- (9Z,12Z,15Z)-octadecatrienoate (MNXM1108303; chebi:32387), C18H29O2, charge -1, SMILES CC/C=C\C/C=C\C/C=C\CCCCCCCC(=O)[O-]
- O2 (MNXM735438; chebi:15379), O2, charge 0, SMILES O=O
- (8R)-hydroperoxy-(9Z,12Z,15Z)-octadecatrienoate (MNXM1378791; chebi:194406), C18H29O4, charge -1, SMILES CC/C=C\C/C=C\C/C=C\[C@@H](CCCCCCC(=O)[O-])OO

The same reaction in each source database:
- Rhea 75647: (9Z,12Z,15Z)-octadecatrienoate + O2 = (8R)-hydroperoxy-(9Z,12Z,15Z)-octadecatrienoate
